Pathway: lipoprotein biosynthesis (signal peptide cleavage)
Organism: Salmonella paratyphi A (strain ATCC 9150 / SARB42)

Class: Protein modification

Member: Lipoprotein signal peptidase, gene lspA (SPA0048), UniProt Q5PDL8, EC 3.4.23.36
  Release of signal peptides from bacterial membrane prolipoproteins. Hydrolyzes -Xaa-Yaa-Zaa-|-(S,diacylglyceryl)Cys-, in which Xaa is hydrophobic (preferably Leu), and Yaa (Ala or Ser) and Zaa (Gly or Ala) have small, neutral side chains.
  Location: Cell inner membrane; Multi-pass membrane protein
  Function: This protein specifically catalyzes the removal of signal peptides from prolipoproteins.
  Evidence for the pathway: by sequence model
